Variant: GRIN2D mutation
KEGG variant 2906v1, Homo sapiens
Type: Gain of function
Gene: GRIN2D  glutamate receptor ionotropic, NMDA 2D precursor

Variations
* mutations; OmimVar: 602717

Networks
* Calcium signaling (nt06528)
* Neuroactive ligand signaling (nt06544)

Diseases
* Early infantile epileptic encephalopathy (H00606)

References
* Xu XX and Luo JH. Mutations of N-Methyl-D-Aspartate Receptor Subunits in Epilepsy. Neurosci Bull 34:549-565 (2018) doi:10.1007/s12264-017-0191-5
